Methenamine
Mus musculus, Comparative Toxicogenomics Database, MeSH D008709

Effects on cell and tissue processes:
- [bisphenol F affects amine metabolic process] which results in increased abundance of Methenamine, in Liver (PMID 38685157)
